Pathway figure: Evolutionary life cycle of the polysaccharide biosynthetic gene cluster based on the Sphingomonadaceae
Paper: The evolutionary life cycle of the polysaccharide biosynthetic gene cluster based on the Sphingomonadaceae. Mengmeng Wu, et al. Sci Rep. 2017;7:46484. PMC5399355, F7

Caption: There are many possible forms (a–g) of the evolutionary process (I–III). “A~G” stands for different genes related to polysaccharide biosynthesis.
